gelsenicine
Caenorhabditis elegans, Comparative Toxicogenomics Database, MeSH C571027

Gelsenicine results in decreased expression of mRNA:
- fil-2, hmp-1, isp-1, pho-1, sod-2 (PMID 38705443)

Gelsenicine affects the localization of:
- daf-16 (PMID 38705443)

Gelsenicine results in increased expression of mRNA:
- gem-4 (PMID 38705443)

Gelsenicine results in decreased expression of protein:
- hsp-4 (PMID 38705443)

Gelsenicine results in increased expression of protein:
- skn-1 (PMID 38705443)

Effects on cell and tissue processes:
- gelsenicine affects determination of adult lifespan (PMID 38705443)
- gelsenicine affects establishment of endothelial intestinal barrier, in Intestines (PMID 38705443)
- gelsenicine affects locomotory behavior (PMID 38705443)
- [gelsenicine affects reactive oxygen species metabolic process] which results in increased abundance of Reactive Oxygen Species, in Intestines (PMID 38705443)
- gelsenicine affects regulation of multicellular organism growth (PMID 38705443)
